EIF2AK1 (Homo sapiens): relations recorded in PhosphoSitePlus

EIF2AK1 changes the state of EIF2S1 [PMID 3352609, 7622470, 7641700, 9930704, 10026192, 11432733 and 96 more].
EIF2AK1 controls phosphorylation of EIF2S1 [PMID 3352609, 7622470, 7641700, 9930704, 10026192, 11432733 and 94 more].